CDP-1,2-ditetradec-7-enoylglycerol (cpd15422) in ModelSEED biochemistry

formula C40H67N3O15P2, charge -2, mass 891.0

BiGG cdpdtdec7eg

Formed in:
- CTP + 1,2-ditetradec-7-enoyl-sn-glycerol 3-phosphate <=> PPi + CDP-1,2-ditetradec-7-enoylglycerol (rxn08308, EC 2.7.7.41)
Consumed in:
- H2O + CDP-1,2-ditetradec-7-enoylglycerol <=> CMP + H+ + 1,2-ditetradec-7-enoyl-sn-glycerol 3-phosphate (rxn08201, EC 3.6.1.26)
- Glycerol-3-phosphate + CDP-1,2-ditetradec-7-enoylglycerol <=> CMP + Phosphatidylglycerophosphate ditetradec-7-enoyl (rxn09110, EC 2.7.8.5)
- L-Serine + CDP-1,2-ditetradec-7-enoylglycerol <=> CMP + 2 H+ + phosphatidylserine ditetradec-7-enoyl (rxn09207, EC 2.7.8.8)